Olfr1186 (MGI:MGI:3031020)
Organism: Mus musculus
Type: Gene Ontology causal activity model

Annotated activities:
- Or4c100 acts causally upstream of or within sensory perception of smell [sequence alignment: PMID 14611657]
- Or4c100 acts causally upstream of or within G protein-coupled receptor signaling pathway [sequence alignment: PMID 14611657]
- Or4c100 has olfactory receptor activity [sequence alignment: PMID 14611657]
Other statements:
- Or4c100 (located in membrane) [sequence alignment: PMID 14611657]